XMP biosynthesis via salvage pathway in Salmonella enteritidis PT4 (strain P125109)

Class: Purine metabolism

Sub-pathway: XMP from xanthine
Step 1 of 1: Xanthine-guanine phosphoribosyltransferase, gene gpt (SEN0300), UniProt B5R4S1, EC 2.4.2.-, 2.4.2.22
  guanine + 5-phospho-alpha-D-ribose 1-diphosphate => GMP + diphosphate [RHEA:25424]
  xanthine + 5-phospho-alpha-D-ribose 1-diphosphate => XMP + diphosphate [RHEA:10800]
  hypoxanthine + 5-phospho-alpha-D-ribose 1-diphosphate => IMP + diphosphate [RHEA:17973]
  Cofactors: Mg(2+)
  Location: Cell inner membrane; Peripheral membrane protein
  Evidence for the pathway: by sequence model
